specc1 (ZFIN:ZDB-GENE-060526-207)
Organism: Danio rerio
Type: Gene Ontology causal activity model

Annotated activities:
- specc1 acts causally upstream of or within face morphogenesis [PMID 21703590]